Curated lipid reactions of one Mus musculus enzyme (SwissLipids):

1. Ganglioside GM1b (d18:1) + CMP-N-acetyl-beta-neuraminate => Ganglioside GD1a alpha (d18:1) + CMP(2-) + H+ (RHEA:41969)
2. alpha-N-acetylneuraminosyl-(2->3)-beta-D-galactosyl-(1->3)-N-acetyl-beta-D-galactosaminyl-(1->4)-beta-D-galactosyl-(1->4)-beta-D-glucosyl-(11')-ceramide + CMP-N-acetyl-beta-neuraminate => CMP(2-) + alpha-N-acetylneuraminosyl-(2->3)-beta-D-galactosyl-(1->3)-[alpha-N-acetylneuraminosyl-(2->6)]-N-acetyl-beta-D-galactosaminyl-(1->4)-beta-D-galactosyl-(1->4)-beta-D-glucosyl-(11')-ceramide + H+ (RHEA:48317)

Together, these records describe St6galnac4 (Alpha-N-acetyl-neuraminyl-2,3-beta-galactosyl-1,3-N-acetyl-galactosaminide alpha-2,6-sialyltransferase, Q9R2B6), Mus musculus.